Hydroxyacyl-coenzyme A dehydrogenase, mitochondrial (HADH, UniProt Q16836)

Organism: Homo sapiens
EC: 1.1.1.35
Copies in the complex: 2

Reactions catalysed
3-Hydroxyhexadecanoyl-CoA + NAD <=> 3-Oxohexadecanoyl-CoA + NADH + Hydrogen Ion
3-Hydroxytetradecanoyl-CoA + NAD <=> 3-Oxotetradecanoyl-CoA + NADH + Hydrogen Ion
3-Hydroxydodecanoyl-CoA + NAD <=> 3-Oxododecanoyl-CoA + NADH + Hydrogen Ion
3-Hydroxydecanoyl-CoA + NAD <=> 3-Oxodecanoyl-CoA + Hydrogen Ion + NADH
3-Hydroxyoctanoyl-CoA + NAD <=> 3-Oxooctanoyl-CoA + Hydrogen Ion + NADH
3-Hydroxyhexanoyl-CoA + NAD <=> 3-Oxohexanoyl-CoA + NADH + Hydrogen Ion

Function
Plays an essential role in the mitochondrial beta-oxidation of short chain fatty acids. Exerts it highest activity toward 3-hydroxybutyryl-CoA.